thymidine-triphosphatase
Rhea reaction RHEA:19013

Enzyme classification: EC 3.6.1.39, thymidine-triphosphatase
Equation: dTTP + H2O = dTDP + phosphate + H(+)
Left side:
- dTTP [dTTP(4−)]: CHEBI:37568; formula C10H13N2O14P3, charge -4; SMILES Cc1cn([C@H]2C[C@H](O)[C@@H](COP(=O)([O-])OP(=O)([O-])OP(=O)([O-])[O-])O2)c(=O)[nH]c1=O
- H2O [water]: CHEBI:15377; formula H2O, charge 0; SMILES O
Right side:
- dTDP [dTDP(3−)]: CHEBI:58369; formula C10H13N2O11P2, charge -3; SMILES Cc1cn([C@H]2C[C@H](O)[C@@H](COP(=O)([O-])OP(=O)([O-])[O-])O2)c(=O)[nH]c1=O
- phosphate [hydrogenphosphate]: CHEBI:43474; formula HO4P, charge -2; SMILES O=P([O-])([O-])O
- H(+) [hydron]: CHEBI:15378; formula H, charge 1; SMILES [H+]
Reaction SMILES (left to right): CC1=CN([C@H]2C[C@H](O)[C@@H](COP(=O)([O-])OP(=O)([O-])OP(=O)([O-])[O-])O2)C(=O)NC1=O.[H]O[H]>>CC1=CN([C@H]2C[C@H](O)[C@@H](COP(=O)([O-])OP(=O)([O-])[O-])O2)C(=O)NC1=O.O=P([O-])([O-])O.[H+]
Status: approved, chemically balanced.
Gene Ontology function: GO:0050339 TTPase activity
Cross-references: MetaCyc THYMIDINE-TRIPHOSPHATASE-RXN; KEGG R02095
Comment: Possibly: RHEA:19013 part of RHEA:64956 (PMID:15576788)
Specific form of: a 2'-deoxyribonucleoside 5'-triphosphate + H2O = a 2'-deoxyribonucleoside 5'-diphosphate + phosphate + H(+) (RHEA:64916)

Literature: PMID:6297538
